Organism: Synechococcus sp. PCC 7002
Source: RegPrecise 3
Regulator type: RNA regulatory element
Size: 1 genes in 1 operons
Method: comparative genomics reconstruction; positions are relative to the first gene's start codon

Regulated operons:
Operon thiC
  Element: TTGCCATAGCTAGGG... at -110 (score 68.3)
  thiC (SYNPCC7002_A0831): Phosphomethylpyrimidine synthase

Regulon: TPP regulon
Biological process: Thiamine biosynthesis
Effector: Thiamine pyrophosphate
Regulator family: RF00059
Regulog: TPP - Cyanobacteria
